Organism: Rattus norvegicus
Source: miRTarBase
Content: experimentally tested microRNA to target interactions; genes are those of the organism named

Repressed targets with strong evidence (1):
- Gh1 (growth hormone 1): Luciferase reporter assay, qRT-PCR, Flow cytometry; PMID 31509580

microRNA: rno-miR-543-5p
